Text mining of the figure suggests these Homo sapiens genes: C3, CR1, LAMP1

Caption: When an infected sand fly releases Leishmania promastigotes into the skin, they evade immediate host immune response and destruction by seeking refuge in different types of host cell, which includes dermal macrophages (), fibroblasts, keratinocytes and dendritic cells (DCs). Metacyclic promastigotes evade immediate destruction by deactivating the host’s complement system[, ]. In particular, lipophosphoglycan (LPG), which is highly expressed on the surface of metacyclic promastigotes, interferes with the insertion of membrane attack complex[] and promastigote specific kinases deactivate the classical and alternative complement pathway by phosphorylating complement proteins[]. Furthermore, the surface-membrane metalloprotease, glycoprotein 63 (known as gp63, leishmanolysin, or major surface protease), cleaves C3b attached to its surface, to an inactive form, C3bi, which facilitates the complement receptor 3 (CR3) mediated entry into the host cells[]. Leishmania promastigotes gain entry into the dermal macrophages by utilizing the host CR3, which prevents the parasites from being killed by circulating phagocytes and nonimmune serum. Additionally, in dermal macrophages, which lack the respiratory burst machinery, promastigotes have enhanced ability to transform into and multiply as amastigotes compared to other macrophage populations[]. Similarly, both Leishmania promastigotes and amastigotes are actively ingested by the skin fibroblasts[]. These cells provide a safe environment for Leishmania for up to 7 days post-infection, as they produce low levels of nitric oxide even in the presence of lipopolysaccharide and interferon-γ, compared to macrophages[]. The saliva of sand flies has been shown to have hemostatic and immunomodulatory effects in the host which affect the infectivity and pathogenesis of Leishmania[]. While many of these effects are common to the saliva from Old (Phlebotomus spp.) and New (Lutzomyia spp.) World sand flies, there also some effects that are different. Sand fly saliva contains a multitude of components, the most well described is the vasodilator protein called Maxadilan[, ]. Sand fly saliva increases the migration of inflammatory cells to the site of deposition, enhancing the interaction of Leishmania with potential host cells[]. The saliva from Lutzomyia longipalpis and Maxadilan alone decrease TNF-α, IL-10 and increase IL-6, IL-8 and IL-12 production in LPS stimulated human macrophages[]. Maxadilan diminishes DTH responses in mice and inhibits T-cell activation[–], and Phlebotomus saliva upregulates Th2 responses and down-regulates Th1 responses in L. major infection[]. The saliva of Phlebotomus papatasi down-regulates NO production in LPS- or IFN-g activated macrophages[, ]. Repeat exposure of hosts to sand fly saliva induced antibody formation and cell-mediated responses to saliva proteins. Interestingly, pre-exposure to sand fly saliva has been shown to be protective to subsequent leishmania infection[, ], bringing forth the possibility is using saliva components as a vaccine[–]. Work is ongoing in order to understand how the responses to saliva protect against leishmaniasis or if the results of these studies in mice are applicable to humans[].
Paper: Mechanisms of cellular invasion by intracellular parasites. Dawn M. Walker, et al. Cell Mol Life Sci. ;71(7):1245-1263. PMC4107162, Figure 1
Pathway figure: Mechanisms of cellular invasion by intracellular parasites.
